Organism: Escherichia coli (strain K12 / MC4100 / BW2952)

Sub-pathway: GMP from guanine
Step 1 of 1: Xanthine-guanine phosphoribosyltransferase, gene gpt (BWG_0220), UniProt C4ZT95, EC 2.4.2.-, 2.4.2.22
  guanine + 5-phospho-alpha-D-ribose 1-diphosphate => GMP + diphosphate [RHEA:25424]
  xanthine + 5-phospho-alpha-D-ribose 1-diphosphate => XMP + diphosphate [RHEA:10800]
  hypoxanthine + 5-phospho-alpha-D-ribose 1-diphosphate => IMP + diphosphate [RHEA:17973]
  Cofactors: Mg(2+)
  Location: Cell inner membrane; Peripheral membrane protein
  Evidence for the pathway: by sequence model

Pathway: GMP biosynthesis via salvage pathway (purine metabolism) in Escherichia coli (strain K12 / MC4100 / BW2952).
